Organism: Shigella dysenteriae

Sub-pathway: D-ribulose 5-phosphate from D-glucose 6-phosphate (oxidative stage)
Step 3 of 3: 6-phosphogluconate dehydrogenase, decarboxylating, gene gnd, UniProt P41579, EC 1.1.1.44
  6-phospho-D-gluconate + NADP(+) = D-ribulose 5-phosphate + CO2 + NADPH [RHEA:10116]
  Function: Catalyzes the oxidative decarboxylation of 6-phosphogluconate to ribulose 5-phosphate and CO(2), with concomitant reduction of NADP to NADPH.
  Evidence for the pathway: by similarity

Pathway: pentose phosphate pathway (carbohydrate degradation) in Shigella dysenteriae.
